RGS13 (Homo sapiens): relations recorded in INOH
The pairs below are inferred automatically from reactions and complexes. Any citations are for those, not for the pair itself. Where INOH names a whole class, such as kinases, every member is listed, tested or not.

RGS13 is in a complex with GNAI1 [PMID 14762218]; GNAI2 [PMID 14762218]; GNAQ [PMID 14762218]; GNAS [PMID 14762218].